Biosynthesis of scleric acid in Streptomyces sclerotialus

Organism: Streptomyces sclerotialus (NCBI taxon 1957)
Biosynthetic class: NRPS, Type I
Locus: NZ_JOBC01000043.1, positions 13255-31732
Annotation: completeness unknown, quality questionable.

Compounds
scleric acid

Genes, in cluster order
IG96_RS0135470 (WP_037773640.1; 208 aa, - strand): 4'-phosphopantetheinyl transferase superfamily protein. predicted role: biosynthetic, additional; domain order ACPS
IG96_RS0135475 (WP_030624999.1; 386 aa, - strand): 2-oxo acid dehydrogenase subunit E2
IG96_RS0135480 (WP_030625001.1; 338 aa, - strand): alpha-ketoacid dehydrogenase subunit beta. predicted role: biosynthetic, additional
IG96_RS0135485 (WP_078889003.1; 307 aa, - strand): thiamine pyrophosphate-dependent dehydrogenase E1 component subunit alpha. predicted role: biosynthetic, additional; domains DXP_synthase_N, TPP_enzyme_C
IG96_RS0135490 (WP_030625009.1; 76 aa, - strand): acyl carrier protein. predicted role: biosynthetic, additional; domain order PP-binding
IG96_RS0135495 (WP_078889004.1; 210 aa, - strand): ScbR family autoregulator-binding transcription factor. predicted role: regulatory
IG96_RS37875 (WP_196943382.1; 330 aa, + strand): ScbA/BarX family gamma-butyrolactone biosynthesis protein. predicted role: biosynthetic; domains AfsA
IG96_RS0135505 (WP_051872433.1; 106 aa, + strand): LysR family transcriptional regulator. predicted role: regulatory
IG96_RS0135510 (WP_030625021.1; 228 aa, + strand): HAD-IB family hydrolase
IG96_RS0135515 (WP_051872434.1; 196 aa, - strand): TetR/AcrR family transcriptional regulator. predicted role: regulatory
IG96_RS0135520 (WP_030625026.1; 378 aa, + strand): acyl-CoA dehydrogenase family protein. predicted role: biosynthetic, additional; domains Acyl-CoA_dh_1
IG96_RS37880 (WP_051872436.1; 1046 aa, + strand): non-ribosomal peptide synthetase. predicted role: biosynthetic; domain order Condensation_LCL - AMP-binding - PP-binding
IG96_RS0135530 (WP_030625041.1; 243 aa, + strand): alpha/beta fold hydrolase. predicted role: biosynthetic, additional; domain order Thioesterase
IG96_RS0135535 (WP_051872438.1; 656 aa, + strand): phenazine-specific anthranilate synthase. predicted role: biosynthetic, additional
IG96_RS0135540 (WP_107054275.1; 400 aa, + strand): 3-deoxy-7-phosphoheptulonate synthase. EC 2.5.1.54
IG96_RS0135545 (WP_030625033.1; 220 aa, + strand): isochorismatase family protein. predicted role: biosynthetic, additional
IG96_RS0135550 (WP_030625035.1; 439 aa, + strand): peptide ligase PGM1-related protein. predicted role: biosynthetic, additional; domains pgm1

Assembly line
Module Unk01 on IG96_RS37880 (NRPS type1): adenylation selecting proline [Structure-based inference; Mass spectrometry]

References: doi:10.1101/265645